Pathway figure: Surfactant phospholipid metabolism
Paper: Surfactant phospholipid metabolism. Marianna Agassandian, et al. Biochim Biophys Acta. ;1831(3):612-625. PMC3562414, F2a
Automatic matches of the figure's words to Homo sapiens gene names (unchecked): CPT2, TSG101, DEPP1, GOPC, PPAT, GPAM, GNPAT, CDSN, PTDSS1, CARD14, CHPT1, DHDDS, PC, TGM5, PTDSS2, PEMT, MUC1, PGP, ABCB1, PGPEP1, PSD, PISD, FBXL15, LGI1, TMED7, LINC01194, CUX1, NPPA, RPS6KA3, CRLS1

Caption: A. Pathways for the major phospholipid components are shown including the de novo pathway for phosphatidylcholine (PC) synthesis. B. Cartoon illustrating modes of regulation and functional domains of cholinephosphate cytidylyltransferase α (CCTα), the key enzyme required for PC synthesis. CCTα is phosphorylated and its activity inhibited by extracellular signal regulated kinase (ERK1/2). CCTα is also a protein that translocates between the cytoplasm and nucleus. This cytoplasmic/nuclear shuttling occurs via binding to the scaffolding protein, 14-3-3ζ. In this scenario, calmodulin kinase I (CaMKI) (red) phosphorylates CCTα thereby providing a phosphorylation dock site for 14-3-3ζ binding to the enzyme to facilitate nuclear import. Nuclear CCTα export is controlled by exportin 1 (CRM1) (blue). CCTα is also sensitive to proteolysis as it is monoubiquitinated (Ubi) at a molecular site juxtaposed near its nuclear localization signal (NLS). This post-translational mechanism limits the enzyme’s interaction with importin-α (Iα) thereby targeting the enzyme for degradation. Calpains also target CCTα for degradation, an effect antagonized by calmodulin (CaM). Many of these intermediate mechanisms are activated in cells by stimuli (TNFα, oxysterols, exogenous calcium). Last, CCTα regulated by both activating and inhibitory lipids. C. The remodeling pathway involves phospholipase A2 hydrolysis of an unsaturated PC yielding lyso-PC. This substrate is then re-acylated by LPCAT1 using palmitoyl-CoA generating dipalmitoylphosphatidylcholine. Adapted and modified from M. Hermansson et all/Progress in Lipid Research 50 (2011), 240–257.
